4 hydroxyphenylacetate catabolism in Shigella boydii Sb227
Subsystem of iSBO_1134, a genome-scale metabolic model of Shigella boydii Sb227. It holds 9 reactions and 8 genes.

1. 4 hydroxyphenylacetate 3 monooxygenase nadh (HPA3MO), EC 1.14.14.9
   4-Hydroxyphenylacetate + H+ + NADH + O2 → 3-4-Dihydroxyphenylacetate + H2O + NAD+  (cytosol)
   Genes: hpaC [SBO_4403] or hpaB [SBO_4404]
   MetaNetX MNXR95019

2. 3 4 dihydroxyphenylacetate 2 3 dioxygenase (DHPDO), EC 1.13.11.15
   3-4-Dihydroxyphenylacetate + O2 → 2-Hydroxy-5-carboxymethylmuconate-Semialdehyde + H+  (cytosol)
   Genes: hpaD [SBO_4410]
   Rhea 15635, 15633; KEGG R03303; MetaNetX MNXR94835

3. 4 carboxy 2 hydroxymuconate 6 semialdehyde dehydrogenase (CMCMSAD), EC 1.1.1.312, 1.2.1.60
   2-Hydroxy-5-carboxymethylmuconate-Semialdehyde + H2O + NAD+ → 5-Carboxymethyl-2-hydroxymuconate + 2 H+ + NADH  (cytosol)
   Genes: hpaE [SBO_4411]
   Rhea 15682, 15681; KEGG R04418; MetaNetX MNXR94997

4. 5 carboxymethyl 2 hydroxymuconate delta isomerase (CMHMI), EC 5.3.3.10
   5-Carboxymethyl-2-hydroxymuconate → 5-Carboxy-2-oxohept-3-enedioate  (cytosol)
   Genes: hpaF [SBO_4409]
   KEGG R04379; MetaNetX MNXR142618

5. 5 carboxy 2 oxohept 3 enedioate decarboxylation (OPTCCL)
   5-Carboxy-2-oxohept-3-enedioate + H+ → 2-Hydroxyhepta-2-4-dienedioate + CO2  (cytosol)
   Genes: hpaG [SBO_4412]
   MetaNetX MNXR142617

6. 2hh24dd hydratase (2HH24DDH)
   2-Hydroxyhepta-2-4-dienedioate + H2O → 4-Hydroxy-2-ketopimelate  (cytosol)
   Genes: hpaH [SBO_4408]
   MetaNetX MNXR94799

7. 4h2kpi Lyase (4H2KPILY), EC 4.1.2.52
   4-Hydroxy-2-ketopimelate → Pyruvate + Succinic semialdehyde  (cytosol)
   Genes: hpaI [SBO_4407]
   Rhea 25788, 25791; KEGG R01645; MetaNetX MNXR95000

8. 4 hydroxyphenylacetate 3 monooxygenase FADH2 (4HOXPACMOF), EC 1.14.14.9
   4-Hydroxyphenylacetate + FADH2 + O2 → 3-4-Dihydroxyphenylacetate + FAD + H2O  (cytosol)
   Genes: hpaB [SBO_4404]
   MetaNetX MNXR95018

9. FAD reductase (FADRx_copy2), EC 1.5.1.37, 1.5.1.36, 1.5.1.45
   FAD + H+ + NADH → FADH2 + NAD+  (cytosol)
   Genes: hpaC [SBO_4403]
   Rhea 30150, 30149; KEGG R09748; MetaNetX MNXR99215

Genes: hpaE, hpaD, hpaG, hpaC, hpaB, hpaF, hpaI, hpaH